VPS37C (vacuolar protein sorting 37 homolog C (S. cerevisiae))
Signalling relations curated in SPIKE. Organism: Homo sapiens.

- Interacts with: CEP55 (Y2H) [PMID 17853893]